# nitric oxide,NADPH2:oxygen oxidoreductase
KEGG reaction R05725

Equation
2 Nitric oxide + 2 Oxygen + NADPH + H+ <=> 2 Nitrate + NADP+

Compounds
NADPH (C00005, C21H30N7O17P3)
NADP+ (C00006, C21H29N7O17P3)
Oxygen (C00007, O2)
H+ (C00080, H)
Nitrate (C00244, HNO3)
Nitric oxide (C00533, NO)

Substrate-product pairs
NADPH / NADP+ (RC00001)

Enzymes
nitric oxide dioxygenase (EC 1.14.12.17)

Comment
see R05724 (NADH)

Cross-references
RHEA: 19468
